MNXR171639: reaction in the MetaNetX namespace

Reaction: reduced [NADPH--hemoprotein reductase] + germacra-1(10),4,11(13)-trien-12-ol + O2 = oxidized [NADPH--hemoprotein reductase] + germacra-1(10),4,11(13)-trien-12-al + 2 H2O
Not balanced or not checked.
Compounds:
- reduced [NADPH--hemoprotein reductase] (MNXM1090405; rheaG:11964)
- germacra-1(10),4,11(13)-trien-12-ol (MNXM1831; chebi:62090), C15H24O, charge 0, SMILES C=C(CO)[C@H]1C/C=C(\C)CC/C=C(\C)CC1
- O2 (MNXM735438; chebi:15379), O2, charge 0, SMILES O=O
- oxidized [NADPH--hemoprotein reductase] (MNXM1090406; rheaG:11965)
- germacra-1(10),4,11(13)-trien-12-al (MNXM2678; chebi:62091), C15H22O, charge 0, SMILES C=C(C=O)[C@H]1C/C=C(\C)CC/C=C(\C)CC1
- H2O (WATER; mnx:WATER), H2O, charge 0, SMILES [H]O[H]

The same reaction in each source database:
- Rhea 61312: germacra-1(10),4,11(13)-trien-12-ol + reduced [NADPH--hemoprotein reductase] + O2 = germacra-1(10),4,11(13)-trien-12-al + oxidized [NADPH--hemoprotein reductase] + 2 H2O + H(+)
